Brief overview of the autophagy pathway, which is a catabolic process that includes a specific intracellular cargo, such as organelles or endosomal contents that are intended for degradation
Role of PFKFB3 and PFKFB4 in Cancer: Genetic Basis, Impact on Disease Development/Progression, and Potential as Therapeutic Targets. Krzysztof Kotowski, et al. Cancers (Basel). 2021 Feb;13(4):909. PMC7926708, F8

A brief overview of the autophagy pathway, which is a catabolic process that includes a specific intracellular cargo, such as organelles or endosomal contents that are intended for degradation. The autophagy process is initiated by an extracellular stimulus or cargo recognition that prompts the formation of the phagophore. The cargo is then engulfed within a double-membrane vesicle (an autophagosome). Increased initiation to engage phagophores for autophagy involves the activation of the ULK1 complex that further induces the nucleation complex, which includes PtdIns3K, PIK3, and BECN1. Later, LC3 is conjugated to the phagophores and is responsible for their maturation and elongation. Upon maturation, the autophagosome fuses with a lysosome, with its content being released and degraded by lysosomal enzymes. Recent evidence suggests that PFKFB3 induces autophagy through increased Nicotinamide adenine dinucleotide phosphate (NADPH) production. However, some dissertations suggest an opposite relationship—insufficient PFKFB3 activity results in lower Reactive Oxygen Species (ROS) availability and reduced autophagy. Mitochondrial damage increases ROS and decreases cellular ATP levels. ROS may activate AMP-activated protein kinase (AMPK), which positively regulates autophagy through phosphorylation of BECN1. Abbreviations: ULK1 complex—unc-51 like autophagy activating kinase 1 complex, PIK3C3—phosphatidylinositol 3-kinase catalytic subunit type 3, PIK3R4—phosphatidylinositol 3-kinase regulatory subunit 4, BECN1—Beclin 1, PtdIns 3K—phosphatidylinositol 3-kinase, LC3—Microtubule-associated proteins 1A/1B light chain 3B, LC3-I—cytosolic form of LC3, LC3-II—lipid modified form of LC3, ATG—autophagy-related protein. Created with Https://Biorender.Com/.

Possible Homo sapiens genes, matched automatically to the figure's text: ATG16L1, ATG7, ATG3, BECN1, PIK3R4, PIK3C3, PFKFB3, ULK1
